TRNA-queuosine biosynthesis in Magnetococcus marinus (strain ATCC BAA-1437 / JCM 17883 / MC-1)

Class: tRNA modification

Member: S-adenosylmethionine:tRNA ribosyltransferase-isomerase, gene queA (Mmc1_0601), UniProt A0L579, EC 2.4.99.17
  7-aminomethyl-7-carbaguanosine(34) in tRNA + S-adenosyl-L-methionine = epoxyqueuosine(34) in tRNA + adenine + L-methionine + 2 H(+) [RHEA:32155]
  Location: Cytoplasm
  Evidence for the pathway: by sequence model
Member: NADPH-dependent 7-cyano-7-deazaguanine reductase, gene queF (Mmc1_3421), UniProt A0LD64, EC 1.7.1.13
  7-aminomethyl-7-carbaguanine + 2 NADP(+) = 7-cyano-7-carbaguanine + 2 NADPH + 3 H(+) [RHEA:13409]
  Location: Cytoplasm
  Function: Catalyzes the NADPH-dependent reduction of 7-cyano-7-deazaguanine (preQ0) to 7-aminomethyl-7-deazaguanine (preQ1).
  Evidence for the pathway: by sequence model
